Pathway figure: Toll-like receptor 2 signaling pathway activation contributes to a highly efficient inflammatory response in Japanese encephalitis virus-infected mouse microglial cells by proteomics
Paper: Toll-like receptor 2 signaling pathway activation contributes to a highly efficient inflammatory response in Japanese encephalitis virus-infected mouse microglial cells by proteomics. Guanyu Zhao, et al. Front Microbiol. 2022;13:989183. PMC9511957, F6
Possible Homo sapiens genes, matched automatically to the figure's text: TLR2, MYD88, IRAK4, TRAF6
Possible Mus musculus genes, matched automatically to the figure's text: Tlr2, Myd88, Irak4, Traf6

Caption: JEV infection increased the expression of key factors of the inflammatory response via the TLR2-PI3K-AKT signaling axis. The MyD88 signaling pathway downstream of TLR2 was not activated, and the NF-κB signaling pathway was not regulated by TLR2.
